Reaction: (+)-sesamin (MNXM725948) + O2 (MNXM735438) = Sesamolin (MNXM9358) + H2O (WATER)
Not balanced or not checked.
Compounds:
- (+)-sesamin (MNXM725948; chebi:66470), C20H18O6, charge 0, SMILES C1=CC2=C(C=C1[C@H]1OC[C@H]3[C@@H]1CO[C@@H]3C1=CC3=C(C=C1)OCO3)OCO2
- O2 (MNXM735438; chebi:15379), O2, charge 0, SMILES O=O
- Sesamolin (MNXM9358; chebi:175751), C20H18O7, charge 0, SMILES C1=C(O[C@H]2OC[C@H]3[C@@H]2CO[C@@H]3C2=CC=C3OCOC3=C2)C=C2OCOC2=C1
- H2O (WATER; mnx:WATER), H2O, charge 0, SMILES [H]O[H]

The same reaction in each source database:
- ModelSEED: O2 + 2 H+ + (+)-sesamin = H2O + (+)-sesamolin

Names: RXN-8705.c
EC numbers: 1.-.-.-
Source identifiers: ModelSEED rxn25085
MetaNetX MNXR177286
